Relations between molecules in a Homo sapiens pathway from INOH.
These relations were computed from reaction records, so a cited paper may support only one of the underlying steps. Where INOH names a whole class, such as kinases, every member is listed, tested or not.

- Found in complexes with one another: CREBBP, MAML1, NOTCH1, RBPJ [PMID 11390662, 11997524, 12374742, 12913000, 14681455, 15546612 and 3 more].
- Found in complexes with one another: EP300, MAML2, NOTCH2, RBPJ [PMID 15546612].
- Found in complexes with one another: CREBBP, MAML3, NOTCH3, RBPJ.
- Found in complexes with one another: CREBBP, MAML1, NOTCH4, RBPJ.
- Found in complexes with one another: CREBBP, MAML2, NOTCH2.
- Found in complexes with one another: EP300, MAML1, NOTCH1 [PMID 15546612].
- Found in complexes with one another: EP300, MAML3, NOTCH3.
- Found in complexes with one another: EP300, MAML2, NOTCH4.
- Found in complexes with one another: MAML2, NOTCH1.
- Found in complexes with one another: MAML3, NOTCH1 [PMID 12370315].
- Found in complexes with one another: DLL1, NOTCH1.
- Found in complexes with one another: JAG1, NOTCH1.
- Found in complexes with one another: MAML1, NOTCH2.
- Found in complexes with one another: MAML1, NOTCH3.
- Found in complexes with one another: MAML2, NOTCH3.
- Found in complexes with one another: MAML3, NOTCH2 [PMID 12370315].
- Found in complexes with one another: MAML3, NOTCH4 [PMID 12370315].

Genes (12): CREBBP, DLL1, EP300, JAG1, MAML1, MAML2, MAML3, NOTCH1, NOTCH2, NOTCH3, NOTCH4, RBPJ

Pathway: Mammalian Notch signaling pathway ( Notch signaling pathway Diagram )